Ctcf: innate immunity interactions
Curated in InnateDB. Organism: Mus musculus.

- Ctcf interacts with Ifng (physical association; Ifng dna). chromatin immunoprecipitation assays, T cell, PMID 19818655
- Eed interacts with Ctcf (physical association). coimmunoprecipitation, stem cell, embryo, PMID 24457600; affinity chromatography technology, PMID 24457600
- Irak2 interacts with Ctcf (transcriptional regulation; Irak2 dna). electrophoretic mobility shift assay, PMID 15670593
- Tal1 interacts with Ctcf (physical association; Ctcf dna). chromatin immunoprecipitation assay, hematopoietic progenitor cell, hematopoietic cell line, PMID 19346495